conserved hypothetical protein (PA4840); also called yciH

Organism: Pseudomonas aeruginosa PAO1
Location: Unknown
General function: translational initiation
Specific function: translation initiation factor activity